Wdfy3 (MGI:MGI:1096875)
Organism: Mus musculus
Type: Gene Ontology causal activity model

Annotated activities:
- Wdfy3 has 1-phosphatidylinositol binding [GO_REF:0000008]
- Wdfy3 has beta-N-acetylglucosaminylglycopeptide beta-1,4-galactosyltransferase activity [PMID 9108238]
Other statements:
- Wdfy3 (located in autophagosome membrane) [PMID 15292400]
- Wdfy3 (located in cytoplasm) [PMID 15292400]
- Wdfy3 (located in membrane) [PMID 15292400]
- Wdfy3 (located in nuclear envelope) [PMID 15292400]